Compound: Pentalenate
KEGG compound C20405

[Properties]
- Formula: C15H22O3
- Exact mass: 250.1569
- Mol weight: 250.33

[Reactions]
- 1-Deoxypentalenate + Reduced ferredoxin + Oxygen <=> Pentalenate + Oxidized ferredoxin + H2O (R10158, EC 1.14.15.11)

[Pathways]
- Biosynthesis of various antibiotics (map00998)
- Biosynthesis of secondary metabolites (map01110)

[Classification]
- Lipids > PR  Prenol lipids > PR01 Isoprenoids > PR0103 C15 isoprenoids (sesquiterpenes) > PR010374 Pentalenane sesquiterpenoids

[Cross-references]
- PubChem: 163312142
- ChEBI: 181928
- LIPIDMAPS: LMPR0103890001
